fosfomycin biosynthesis

Source: MetaCyc pathway diagram

Processes:
1. H+ + phosphoenolpyruvate <=> 3-phosphonopyruvate
   catalysed by: Fom1; phosphoenolpyruvate mutase (needs or is activated by Mg2+) (inhibited by oxalate, hydrogencarbonate, nitrate, sulfite); RhiH; FrbD; Ppm; phosphoenolpyruvate mutase; DhpE
2. 3-phosphonopyruvate + H+ => phosphonoacetaldehyde + CO2
   catalysed by: Fom2; Ppd; DhpF; 3-phosphonopyruvate decarboxylase (RhiE, RhiF); phosphonopyruvate decarboxylase
3. phosphonoacetaldehyde + NADH + H+ => 2-hydroxyethylphosphonate + NAD+
   catalysed by: PhpC; DhpG; FomC
4. methylcobalamin + 2-hydroxyethylphosphonate + SAM => met + cob(III)alamin + (S)-2-hydroxypropylphosphonate + 5'-deoxyadenosine
   catalysed by: Fom3
5. hydrogen peroxide + (S)-2-hydroxypropylphosphonate => fosfomycin + 2 H2O
   catalysed by: Fom4 (needs or is activated by FAD, FMN, Fe2+, NAD(P)H) (inhibited by EDTA)

Identifier: PWY-5757
